KEGG pathway: Glycine, serine and threonine metabolism

71 reactions in ModelSEED biochemistry, ordered through shared intermediates.

1. rxn00267 | Glycine:ferricytochrome-c oxidoreductase (deaminating) | H2O + Glycine + 2 Cytochrome c3+ <=> NH3 + Glyoxalate + 2 Cytochrome c2+ | EC 1.4.2.1
2. rxn00424 | L-Serine:glyoxylate aminotransferase | Glyoxalate + L-Serine <=> Glycine + Hydroxypyruvate | EC 2.6.1.45; dG'0 -0.8 +/- 0.4 kcal/mol (eQuilibrator)
3. rxn00422 | L-Serine:pyruvate aminotransferase | Pyruvate + L-Serine <=> L-Alanine + Hydroxypyruvate | EC 2.6.1.51; dG'0 1.1 +/- 0.2 kcal/mol (openTECR)
4. rxn01011 | D-Glycerate:NAD+ 2-oxidoreductase | NAD + Glycerate <=> NADH + H+ + Hydroxypyruvate | EC 1.1.1.26, 1.1.1.29, 1.1.1.81; dG'0 7.2 +/- 1.2 kcal/mol (openTECR)
5. rxn01013 | D-Glycerate:NADP+ 2-oxidoreductase | NADP + Glycerate <=> NADPH + H+ + Hydroxypyruvate | EC 1.1.1.79, 1.1.1.81; dG'0 6.4 +/- 1.5 kcal/mol (dGPredictor)
6. rxn00269 | glycine:oxygen oxidoreductase (deaminating) | H2O + O2 + Glycine => NH3 + H2O2 + Glyoxalate | EC 1.4.3.19, 1.4.3.2, 1.4.3.3; dG'0 -21.6 +/- 0.7 kcal/mol (Group contribution)
7. rxn00275 | Glycine:2-oxoglutarate aminotransferase | 2-Oxoglutarate + Glycine <=> L-Glutamate + Glyoxalate | EC 2.6.1.4, 2.6.1.44; dG'0 1.9 +/- 0.4 kcal/mol (eQuilibrator)
8. rxn04786 | L-2,4-diaminobutyrate:2-oxoglutarate 4-aminotransferase | L-Glutamate + L-Aspartate4-semialdehyde <=> 2-Oxoglutarate + L-2,4-Diaminobutyrate | EC 2.6.1.-, 2.6.1.76
9. rxn02914 | 3-Phosphoserine:2-oxoglutarate aminotransferase | 2-Oxoglutarate + phosphoserine <=> L-Glutamate + 3-Phosphonooxypyruvate | EC 2.6.1.52; dG'0 2.8 +/- 0.5 kcal/mol (openTECR)
10. rxn01101 | 3-Phospho-D-glycerate:NAD+ 2-oxidoreductase | NAD + 3-Phosphoglycerate <=> NADH + H+ + 3-Phosphonooxypyruvate | EC 1.1.1.95; dG'0 7.7 +/- 1.3 kcal/mol (openTECR)
11. rxn00270 | S-Adenosyl-L-methionine:glycine N-methyltransferase | S-Adenosyl-L-methionine + Glycine <=> S-Adenosyl-homocysteine + H+ + Sarcosine | EC 2.1.1.156, 2.1.1.162, 2.1.1.20
12. rxn00433 | sarcosine:oxygen oxidoreductase (demethylating) | H2O + O2 + Sarcosine => H2O2 + Glycine + Formaldehyde | EC 1.5.3.1
13. rxn00274 | Acetyl-CoA:glycine C-acetyltransferase | Acetyl-CoA + Glycine <=> CoA + L-2-Amino-acetoacetate | EC 2.3.1.29; dG'0 8.8 +/- 0.6 kcal/mol (eQuilibrator)
14. rxn01068 | L-threonine:NAD+ oxidoreductase | NAD + L-Threonine <=> NADH + H+ + L-2-Amino-acetoacetate | EC 1.1.1.103; dG'0 8.7 +/- 0.7 kcal/mol (eQuilibrator)
15. rxn00404 | L-Arginine:glycine amidinotransferase | Glycine + L-Arginine <=> Ornithine + Glycocyamine | EC 2.1.4.1; dG'0 -0.1 +/- 0.0 kcal/mol (openTECR)
16. rxn00420 | O-phospho-L-serine phosphohydrolase | H2O + phosphoserine => Phosphate + L-Serine | EC 3.1.3.3; dG'0 -2.5 +/- 0.5 kcal/mol (openTECR)
17. rxn00165 | L-serine ammonia-lyase | L-Serine => NH3 + Pyruvate | EC 4.2.1.13, 4.3.1.17, 4.3.1.19; dG'0 -7.5 +/- 0.9 kcal/mol (Group contribution)
18. rxn00599 | succinyl-CoA:glycine C-succinyltransferase (decarboxylating) | Glycine + H+ + Succinyl-CoA <=> CoA + CO2 + 5-Aminolevulinate | EC 2.3.1.37
19. rxn00742 | L-cystathionine cysteine-lyase (deaminating; 2-oxobutanoate-forming) | H2O + Cystathionine <=> NH3 + L-Cysteine + 2-Oxobutyrate | EC 4.4.1.1
20. rxn05909 | L-serine hydro-lyase (adding hydrogen sulfide, L-cysteine-forming) | L-Serine + H+ + H2S <=> H2O + L-Cysteine | EC 4.2.1.22
21. rxn30633 | CYSTAGLY-RXN | H2O + L-Cystathionine <=> NH3 + L-Cysteine + 2-Oxobutyrate
22. rxn00752 | Choline:oxygen 1-oxidoreductase | O2 + Choline => H2O2 + Betaine aldehyde | EC 1.1.3.17
23. rxn01867 | p-cumic alcohol:NAD+ oxidoreductase | H2O + NAD + Betaine aldehyde => NADH + 2 H+ + BET | EC 1.2.1.8; dG'0 -8.2 +/- 0.4 kcal/mol (eQuilibrator)
24. rxn02028 | Trimethylaminoacetate:L-homosysteine S-methyltransferase | Homocysteine + BET => L-Methionine + Dimethylglycine | EC 2.1.1.5
25. rxn06017 | N,N-dimethylglycine:electron-transfer flavoprotein oxidoreductase (demethylating) | H2O + Dimethylglycine + A <=> Formaldehyde + Sarcosine + AH2 | EC 1.5.8.4
26. rxn05870 | sarcosine:electron-transfer flavoprotein oxidoreductase (demethylating) | H2O + Sarcosine + A <=> Glycine + Formaldehyde + AH2 | EC 1.5.8.3, 1.5.99.1
27. rxn01142 | Creatine amidinohydrolase | H2O + Creatine => Urea + Sarcosine | EC 3.5.3.3
28. rxn39270 | sarcosine:electron-transfer flavoprotein oxidoreductase (demethylating) | H2O + Sarcosine + Electron-transferring flavoprotein <=> Glycine + Formaldehyde + Reduced electron-transferring flavoprotein
29. rxn01300 | ATP:L-homoserine O-phosphotransferase | ATP + L-Homoserine <=> ADP + H+ + O-Phospho-L-homoserine | EC 2.7.1.39
30. rxn01069 | O-phospho-L-homoserine phosphate-lyase (adding water;L-threonine-forming) | H2O + O-Phospho-L-homoserine => Phosphate + L-Threonine | EC 4.2.3.1, 4.2.99.2; dG'0 -6.9 +/- 0.7 kcal/mol (eQuilibrator)
31. rxn00541 | L-threonine acetaldehyde-lyase (glycine-forming) | L-Threonine <=> Glycine + Acetaldehyde | EC 4.1.2.5; dG'0 2.5 +/- 0.0 kcal/mol (openTECR)
32. rxn04142 | L-Allothreonine acetaldehyde-lyase | L-Allothreonine <=> Glycine + Acetaldehyde | EC 4.1.2.48, 4.1.2.49, 4.1.2.5; dG'0 2.5 +/- 0.0 kcal/mol (openTECR)
33. rxn01301 | L-Homoserine:NAD+ oxidoreductase | NAD + L-Homoserine <=> NADH + H+ + L-Aspartate4-semialdehyde | EC 1.1.1.3; dG'0 2.8 +/- 0.0 kcal/mol (openTECR)
34. rxn01643 | L-Aspartate-4-semialdehyde:NADP+ oxidoreductase (phosphorylating) | NADP + Phosphate + L-Aspartate4-semialdehyde <=> NADPH + H+ + 4-Phospho-L-aspartate | EC 1.2.1.11; dG'0 -2.1 +/- 1.0 kcal/mol (openTECR)
35. rxn00337 | ATP:L-aspartate 4-phosphotransferase | ATP + L-Aspartate <=> ADP + 4-Phospho-L-aspartate | EC 2.7.2.4; dG'0 4.6 +/- 0.0 kcal/mol (openTECR)
36. rxn01302 | L-homoserine:NADP+ oxidoreductase | NADP + L-Homoserine <=> NADPH + H+ + L-Aspartate4-semialdehyde | EC 1.1.1.3; dG'0 3.6 +/- 1.1 kcal/mol (openTECR)
37. rxn16646 | L-Aspartate-4-semialdehyde:NAD+ oxidoreductase | H2O + NAD + L-Aspartate4-semialdehyde => NADH + L-Aspartate + 2 H+ | EC 1.2.1.-, 1.2.1.M5
38. rxn01373 | S-Adenosyl-L-methionine:guanidinoacetate N-methyltransferase | S-Adenosyl-homocysteine + H+ + Creatine => S-Adenosyl-L-methionine + Glycocyamine | EC 2.1.1.2
39. rxn02667 | (R)-1-Aminopropan-2-ol:NAD+ oxidoreductase | NAD + 1-Aminopropan-2-ol <=> NADH + H+ + Aminoacetone | EC 1.1.1.75; dG'0 6.3 +/- 0.3 kcal/mol (eQuilibrator)
40. rxn01833 | aminoacetone:oxygen oxidoreductase(deaminating) | H2O + O2 + Aminoacetone => NH3 + H2O2 + 2-Oxopropanal | EC 1.4.3.21, 1.4.3.4; dG'0 -21.6 +/- 0.9 kcal/mol (Group contribution)
41. rxn04788 | Ectoine hydro-lyase | H2O + Ectoine => N-gamma-Acetyldiaminobutyrate | EC 4.2.1.108
42. rxn04787 | L-2,4-diaminobutyrate acetyltransferase | Acetyl-CoA + L-2,4-Diaminobutyrate <=> CoA + H+ + N-gamma-Acetyldiaminobutyrate | EC 2.3.1.178; dG'0 -5.2 +/- 0.5 kcal/mol (eQuilibrator)
43. rxn05921 | choline:acceptor 1-oxidoreductase | Choline + A <=> Betaine aldehyde + AH2 | EC 1.1.99.1
44. rxn01868 | p-Cumic alcohol:NADP+ oxidoreductase | H2O + NADP + Betaine aldehyde => NADPH + 2 H+ + BET | EC 1.2.1.8; dG'0 -8.2 +/- 0.4 kcal/mol (eQuilibrator)
45. rxn07270 | choline,reduced-ferredoxin:oxygen oxidoreductase | O2 + 2 H+ + Choline + 2 Reducedferredoxin <=> 2 H2O + Betaine aldehyde + 2 Oxidizedferredoxin | EC 1.14.15.7
46. rxn11743 | betaine aldehyde:oxygen oxidoreductase | H2O + O2 + Betaine aldehyde => H2O2 + H+ + BET | EC 1.1.3.17
47. rxn10770 | R08557 | NAD + Choline <=> NADH + H+ + Betaine aldehyde | EC 1.1.1.1; dG'0 5.8 +/- 0.4 kcal/mol (eQuilibrator)
48. rxn12191 | R08558 | NADP + Choline <=> NADPH + H+ + Betaine aldehyde | EC 1.1.1.-, 1.1.1.1; dG'0 5.8 +/- 0.4 kcal/mol (eQuilibrator)
49. rxn16641 | R09800 | H2O + Ectoine => N-alpha-Acetyl-L-2,4-diaminobutyrate | EC 3.5.4.44
50. rxn16642 | N2-acetyl-L-2,4-diaminobutanoate amidohydrolase | H2O + N-alpha-Acetyl-L-2,4-diaminobutyrate <=> Acetate + L-2,4-Diaminobutyrate | EC 3.5.1.-, 3.5.1.125; dG'0 -3.3 +/- 0.6 kcal/mol (eQuilibrator)
51. rxn07465 | L-2,4-diaminobutanoate carboxy-lyase | H+ + L-2,4-Diaminobutyrate => CO2 + 1,3-Propanediamine | EC 4.1.1.86
52. rxn00166 | D-serine ammonia-lyase | D-Serine => NH3 + Pyruvate | EC 4.3.1.18; dG'0 -7.5 +/- 0.9 kcal/mol (Group contribution)
53. rxn00425 | serine racemase | L-Serine <=> D-Serine | EC 5.1.1.10, 5.1.1.18; dG'0 0.0 +/- 0.9 kcal/mol (Group contribution)
54. rxn02047 | R02854 | L-Arginine + D-Serine => Ornithine + D-Lombricine
55. rxn02620 | ATP:lombricine N-phosphotransferase | ATP + D-Lombricine <=> ADP + H+ + N-Phospho-D-lombricine | EC 2.7.3.5; dG'0 -2.1 +/- 0.0 kcal/mol (openTECR)
56. rxn00692 | 5,10-Methylenetetrahydrofolate:glycine hydroxymethyltransferase | H2O + Glycine + 5-10-Methylenetetrahydrofolate <=> L-Serine + Tetrahydrofolate | EC 2.1.2.1; dG'0 1.5 +/- 0.2 kcal/mol (openTECR)
57. rxn01964 | L-serine hydro-lyase [adding 1-C-(indol-3-yl)glycerol 3-phosphate; L-tryptophan and glyceraldehyde-3-phosphate-forming] | L-Serine + Indoleglycerol phosphate <=> H2O + L-Tryptophan + Glyceraldehyde3-phosphate | EC 4.2.1.20
58. rxn00737 | L-threonine ammonia-lyase (2-oxobutanoate-forming) | L-Threonine => NH3 + 2-Oxobutyrate | EC 4.3.1.19; dG'0 -5.7 +/- 1.0 kcal/mol (Group contribution)
59. rxn01099 | D-Glycerate-3-phosphate phosphohydrolase | H2O + 3-Phosphoglycerate => Phosphate + Glycerate | EC 3.1.3.38; dG'0 -3.5 +/- 0.1 kcal/mol (openTECR)
60. rxn01102 | ATP:(R)-glycerate 3-phosphotransferase | ATP + Glycerate <=> ADP + H+ + 3-Phosphoglycerate | EC 2.7.1.31; dG'0 -2.8 +/- 0.2 kcal/mol (eQuilibrator)
61. rxn01106 | 2-Phospho-D-glycerate 2,3-phosphomutase | 2-Phospho-D-glycerate <=> 3-Phosphoglycerate | EC 5.4.2.1, 5.4.2.11, 5.4.2.12; dG'0 -1.4 +/- 0.2 kcal/mol (openTECR)
62. rxn06044 | CDP-diacylglycerol:L-serine 3-phosphatidyltransferase | L-Serine + CDP-diacylglycerol <=> CMP + H+ + ps_BS | EC 2.7.8.8
63. rxn06377 | glycine:lipoylprotein oxidoreductase (decarboxylating and acceptor-aminomethylating) | Glycine + H+ + Lipoylprotein <=> CO2 + S-Aminomethyldihydrolipoylprotein | EC 1.4.4.2
64. rxn06600 | S-aminomethyldihydrolipoylprotein:(6S)-tetrahydrofolate aminomethyltransferase (ammonia-forming) | Tetrahydrofolate + S-Aminomethyldihydrolipoylprotein <=> NH3 + 5-10-Methylenetetrahydrofolate + Dihydrolipolprotein | EC 2.1.2.10
65. rxn06493 | dihydrolipoylprotein:NAD+ oxidoreductase | NAD + Dihydrolipolprotein <=> NADH + H+ + Lipoylprotein | EC 1.8.1.4
66. rxn07840 | R08050 | O2 + 2-Oxoglutarate + Ectoine => CO2 + Succinate + 5-Hydroxyectoine | EC 1.14.11.-, 1.14.11.55
67. rxn08647 | ATP:(R)-glycerate 2-phosphotransferase | ATP + Glycerate <=> ADP + H+ + 2-Phospho-D-glycerate | EC 2.7.1.-, 2.7.1.165, 2.7.1.31; dG'0 -1.6 +/- 0.2 kcal/mol (eQuilibrator)
68. rxn15167 | L-serine hydro-lyase (adding homocysteine; L-cystathionine-forming) | L-Serine + Homocysteine <=> H2O + L-Cystathionine | EC 4.2.1.22; dG'0 -6.2 +/- 0.7 kcal/mol (eQuilibrator)
69. rxn15372 | R02854 | D-Serine + D-Arginine => D-Ornithine + D-Lombricine
70. rxn39304 | N,N-dimethylglycine:electron-transfer flavoprotein oxidoreductase (demethylating) | H2O + Dimethylglycine + Electron-transferring flavoprotein <=> Formaldehyde + Sarcosine + Reduced electron-transferring flavoprotein
71. rxn39369 | unnamed reaction | D-Serine + Amino acid(Arg-) => D-Lombricine + Ornithine